Atrial natriuretic peptide receptor 1 (gene NPR1, UniProt P16066, HMDBP01069, locus 1q21-q22); also called ANP-A, ANPR-A, Atrial natriuretic peptide receptor type A, GC-A, Guanylate cyclase A, NPR-A

Organism: Homo sapiens
EC: 4.6.1.2
Location: Membrane; Single-pass type I membrane protein
General function: Involved in phosphorus-oxygen lyase activity
Specific function: Receptor for the atrial natriuretic peptide NPPA/ANP and the brain natriuretic peptide NPPB/BNP which are potent vasoactive hormones playing a key role in cardiovascular homeostasis. Has guanylate cyclase activity upon binding of the ligand.
Domains: Guanylate_cyc (PF00211), ANF_receptor (PF01094), Pkinase_Tyr (PF07714)

Reactions:
reaction R00434 (experimental data)

Associated metabolites:
Guanosine triphosphate; Guanosine monophosphate; Pyrophosphate; Cyclic GMP; Phosphate; Nitroprusside (PMID 16902599, 17016498, 15093694); Nitroglycerin (PMID 12890708, 19732062); Isosorbide Dinitrate (PMID 17139284, 17016423, 16007231, 15465035, 12419094); Amyl Nitrite (PMID 12890708, 19732062); Erythrityl Tetranitrate (PMID 17139284, 17016423, 2895614)

Pathways:
Purine metabolism (map00230); Vascular smooth muscle contraction (map04270)

Gene Ontology:
Biological process: regulation of vasodilation; regulation of blood pressure; intracellular signal transduction; body fluid secretion; dopamine metabolic process; negative regulation of angiogenesis; negative regulation of cell growth; negative regulation of smooth muscle cell proliferation; positive regulation of cGMP biosynthetic process; positive regulation of renal sodium excretion; positive regulation of urine volume; regulation of blood vessel size; regulation of vascular permeability; receptor guanylyl cyclase signaling pathway
Cellular component: integral to plasma membrane; intracellular
Component: membrane; cell part
Function: peptide receptor activity, g-protein coupled; peptide receptor activity; protein kinase activity; phosphorus-oxygen lyase activity; molecular transducer activity; signal transducer activity; lyase activity; atp binding; adenyl ribonucleotide binding; adenyl nucleotide binding; purine nucleoside binding; receptor activity; nucleoside binding; kinase activity; transferase activity, transferring phosphorus-containing groups; transferase activity; catalytic activity; binding
Molecular function: natriuretic peptide receptor activity; protein kinase activity; peptide hormone binding; hormone binding; G-protein coupled peptide receptor activity; GTP binding; guanylate cyclase activity; ATP binding
Process: nitrogen compound metabolic process; nucleobase, nucleoside, nucleotide and nucleic acid metabolic process; intracellular signaling pathway; cellular nitrogen compound metabolic process; signaling; protein amino acid phosphorylation; metabolic process; signaling pathway; cyclic nucleotide biosynthetic process; phosphorylation; nucleoside monophosphate metabolic process; nucleobase, nucleoside and nucleotide metabolic process; nucleoside phosphate metabolic process; nucleotide metabolic process; phosphate metabolic process; phosphorus metabolic process; cellular metabolic process; nucleoside monophosphate biosynthetic process

References:
PMID 15489334, PMID 16710414, PMID 17344846, PMID 1660465, PMID 1672777, PMID 2569967, PMID 9618281, PMID 7954658